# TGF-beta receptor type-1 (TGFBR1, UniProt P36897)

Organism: Homo sapiens
EC: 2.7.11.30

## Reactions it takes part in
TGF-beta receptor type-1 + Vinculin => MMP-9
TGF-beta receptor type-1 => MMP-9
TGF-beta receptor type-1 + Vinculin + E-Cadherin => MMP-9 + Vimentin + E-Cadherin
TGF-beta receptor type-1 + Vinculin + E-Cadherin => MMP-9 + Vimentin; catalysed by 	 3,4-dihydroxy 2-butanone 4-phosphate synthase
TGF-beta receptor type-1 + Vinculin + E-Cadherin => MMP-9 + Vimentin

## Regulation
Transforming growth factor beta activates (+) TGF-beta receptor type-1
TGF-beta receptor type-1 activates (+) Mitogen-activated protein kinase kinase kinase 7
Vinculin inhibits (-) TGF-beta receptor type-1
TGF-beta receptor type-1 inhibits (-) Vinculin
TGF-beta receptor type-1 activates (+) Vinculin
TGF-beta receptor type-1 activates (+) E-Cadherin

## Function
On ligand binding, forms a receptor complex consisting of two type II and two type I transmembrane serine/threonine kinases. Type II receptors phosphorylate and activate type I receptors which autophosphorylate, then bind and activate SMAD transcriptional regulators. Receptor for TGF-beta